Causal activity model. Organism: Homo sapiens.

1. extracellular matrix structural constituent, enabled by THBS1 [automatically integrated combinatorial: PMID 23979707]
   input: CD36 [PMID 9245797]
   occurs in: extracellular matrix (part of endothelial cell) [PMID 6341993]
   part of: negative regulation of angiogenesis [PMID 23896411]
   directly positively regulates (+) step 2 (CD36 thrombospondin receptor activity) [automatically integrated combinatorial: PMID 23979707]
2. thrombospondin receptor activity, enabled by CD36 [direct assay: PMID 9245797]
   input: PTPN6 [PMID 23896411]
   occurs in: plasma membrane (part of endothelial cell) [PMID 22022213]
   part of: negative regulation of angiogenesis [PMID 23896411]
   directly positively regulates (+) step 3 (PTPN6 protein tyrosine phosphatase activity) [direct assay: PMID 9245797]
3. protein tyrosine phosphatase activity, enabled by PTPN6 [mutant phenotype: PMID 17562706]
   input: KDR [PMID 23896411]
   occurs in: plasma membrane (part of endothelial cell) [PMID 23896411]
   part of: negative regulation of angiogenesis [PMID 23896411]
   directly negatively regulates (-) step 4 (KDR vascular endothelial growth factor receptor activity) [mutant phenotype: PMID 17562706]
4. vascular endothelial growth factor receptor activity, enabled by KDR [direct assay: PMID 10102632]
   occurs in: plasma membrane (part of endothelial cell) [PMID 10102632]
   part of: positive regulation of angiogenesis [PMID 23896411]

Gene products: CD36, KDR, PTPN6, THBS1

Model: Thrombospondin-1/CD36 inhibition of angiogenesis in endothelial cells (Human)